# E2F1 (E2F transcription factor 1)

Organism: Homo sapiens
Source: TRRUST v2
Content: regulatory links found by sentence-based text mining and checked by hand

Activated targets (75):
- ABCB1 (ATP binding cassette subfamily B member 1): PMID 23542036
- APAF1 (apoptotic peptidase activating factor 1): PMID 12149244, 12766778, 17600109, 15972851
- AR (androgen receptor): PMID 21099103, 22508987
- ASF1B (anti-silencing function 1B histone chaperone): PMID 17328667
- ATG5 (autophagy related 5): PMID 18408756
- ATM (ATM serine/threonine kinase): PMID 12527885, 22832221, 23993922
- AURKA (aurora kinase A): PMID 20300951
- BBC3 (BCL2 binding component 3): PMID 17263886
- BCL2 (BCL2 apoptosis regulator): PMID 11559537, 12679318
- CASP7 (caspase 7): PMID 12766778
- CCND1 (cyclin D1): PMID 20220142, 20655656, 8618861, 19876926, 22768064, 8137237, 9584162
- CCNE1 (cyclin E1): PMID 14618416, 20220142, 8618861
- CD2AP (CD2 associated protein): PMID 22880102
- CDCA7 (cell division cycle associated 7): PMID 16580749
- CDK1 (cyclin dependent kinase 1): PMID 14618416
- CDKN1A (cyclin dependent kinase inhibitor 1A): PMID 10030670, 16923815
- CDKN2A (cyclin dependent kinase inhibitor 2A): PMID 11705881, 12695664, 12766778, 15716352, 22621932
- CHEK2 (checkpoint kinase 2): PMID 15024084
- CTNNBIP1 (catenin beta interacting protein 1): PMID 21532622
- DAPK2 (death associated protein kinase 2): PMID 18521079
- DBF4 (DBF4-CDC7 kinase regulatory subunit): PMID 18503552
- DHFR (dihydrofolate reductase): PMID 14618416
- DRAM1 (DNA damage regulated autophagy modulator 1): PMID 18408756
- DROSHA (drosha ribonuclease III): PMID 24909689
- DUSP1 (dual specificity phosphatase 1): PMID 17638884
- E2F6 (E2F transcription factor 6): PMID 16107498
- ERCC1 (ERCC excision repair 1, endonuclease non-catalytic subunit): PMID 22159227
- ERCC5 (ERCC excision repair 5, endonuclease): PMID 17893230
- ETV4 (ETS variant transcription factor 4): PMID 18687701
- FANCA (FA complementation group A): PMID 18438432
- FGFR1 (fibroblast growth factor receptor 1): PMID 19303924
- FOXM1 (forkhead box M1): PMID 21518729
- FZD1 (frizzled class receptor 1): PMID 23806799, 20051274
- H19 (H19 imprinted maternally expressed transcript): PMID 15985428
- HIC1 (HIC ZBTB transcriptional repressor 1): PMID 19491197
- HMGA1 (high mobility group AT-hook 1): PMID 22389255
- ISYNA1 (inositol-3-phosphate synthase 1): PMID 15464731
- KIR3DL1 (killer cell immunoglobulin like receptor, three Ig domains and long cytoplasmic tail 1): PMID 18358829
- LRBA (LPS responsive beige-like anchor protein): PMID 15064745
- MAP1LC3A (microtubule associated protein 1 light chain 3 alpha): PMID 18408756
- MAP3K5 (mitogen-activated protein kinase kinase kinase 5): PMID 16476732, 17287612, 16512785, 19610065
- MCPH1 (microcephalin 1): PMID 22136275
- MEFV (MEFV innate immunity regulator, pyrin): PMID 20805247
- MT1G (metallothionein 1G): PMID 15735762
- MUC4 (mucin 4, cell surface associated): PMID 22537161
- MYBL2 (MYB proto-oncogene like 2): PMID 14618416, 16299810
- MYC (MYC proto-oncogene, bHLH transcription factor): PMID 11705881
- MYCN (MYCN proto-oncogene, bHLH transcription factor): PMID 14645238
- NOX4 (NADPH oxidase 4): PMID 18554521
- NPAT (nuclear protein, coactivator of histone transcription): PMID 12665581
- NRIP1 (nuclear receptor interacting protein 1): PMID 22629304
- PCNA (proliferating cell nuclear antigen): PMID 14618416
- PCSK6 (proprotein convertase subtilisin/kexin type 6): PMID 17825503
- PLK1 (polo like kinase 1): PMID 24076372
- PPARG (peroxisome proliferator activated receptor gamma): PMID 12110166, 20971808
- PPP1R13B (protein phosphatase 1 regulatory subunit 13B): PMID 15706352, 21479363
- RASGEF1B (RasGEF domain family member 1B): PMID 18396012
- RASGRP1 (RAS guanyl releasing protein 1): PMID 18396012
- RB1 (RB transcriptional corepressor 1): PMID 8264596
- RBM38 (RNA binding motif protein 38): PMID 22798430
- RRM1 (ribonucleotide reductase catalytic subunit M1): PMID 14618416
- RRM2 (ribonucleotide reductase regulatory subunit M2): PMID 19416980
- SERPINB5 (serpin family B member 5): PMID 20197383
- SIVA1 (SIVA1 apoptosis inducing factor): PMID 15105421
- SKP2 (S-phase kinase associated protein 2): PMID 23352642, 17483325, 20424123, 23348237, 24574749
- THBS1 (thrombospondin 1): PMID 20976175
- TNFSF11 (TNF superfamily member 11): PMID 18381203
- TOP2A (DNA topoisomerase II alpha): PMID 11313881
- TP53BP2 (tumor protein p53 binding protein 2): PMID 15706352, 19610065
- TP53INP1 (tumor protein p53 inducible nuclear protein 1): PMID 15706352
- TP73 (tumor protein p73): PMID 11115495, 12766778, 17980704, 11988839, 19188449
- TYMS (thymidylate synthetase): PMID 14618416, 9748140, 10914714, 14679120
- UHRF1 (ubiquitin like with PHD and ring finger domains 1): PMID 12838312, 15361834, 23023523
- ULK1 (unc-51 like autophagy activating kinase 1): PMID 18408756
- XRCC1 (X-ray repair cross complementing 1): PMID 19031698

Repressed targets (15):
- BRCA1 (BRCA1 DNA repair associated): PMID 20068145, 18660752, 19466541, 23285190
- DIRAS3 (DIRAS family GTPase 3): PMID 16158053, 16638845, 16757345, 17230502
- DNMT1 (DNA methyltransferase 1): PMID 24502362
- ERICD (E2F1-regulated inhibitor of cell death): PMID 24168400
- FHIT (fragile histidine triad diadenosine triphosphatase): PMID 15044096
- HSPA5 (heat shock protein family A (Hsp70) member 5): PMID 18840615
- IRF3 (interferon regulatory factor 3): PMID 21225257, 22464952
- MCL1 (MCL1 apoptosis regulator, BCL2 family member): PMID 11705881
- MDM2 (MDM2 proto-oncogene): PMID 20837136
- PDK4 (pyruvate dehydrogenase kinase 4): PMID 21625432
- PNRC2 (proline rich nuclear receptor coactivator 2): PMID 16181749
- SERPINE1 (serpin family E member 1): PMID 11402043, 11559366
- TLR3 (toll like receptor 3): PMID 22310660
- VEGFA (vascular endothelial growth factor A): PMID 20639906
- WWOX (WW domain containing oxidoreductase): PMID 15044096

Targets reported both ways (4):
- BIRC5 (baculoviral IAP repeat containing 5): PMID 17848598, 19102934, 23449974
- KIF2C (kinesin family member 2C): PMID 23610368, 18440323
- TERT (telomerase reverse transcriptase): PMID 21411498, 22207128
- TP53 (tumor protein p53): PMID 15706352, 8557038, 12625370, 21441950, 22241525

Targets, direction not stated (40):
- ATAD2 (ATPase family AAA domain containing 2): PMID 22771493
- AURKB (aurora kinase B): PMID 15033491
- BMI1 (BMI1 proto-oncogene, polycomb ring finger): PMID 17360938
- CCL3 (C-C motif chemokine ligand 3): PMID 17707233
- CCNB1 (cyclin B1): PMID 22508987
- CDAN1 (codanin 1): PMID 19336738
- CDC6 (cell division cycle 6): PMID 18541154
- CDKN1C (cyclin dependent kinase inhibitor 1C): PMID 20106982
- CHEK1 (checkpoint kinase 1): PMID 18660752
- CREBBP (CREB binding lysine acetyltransferase): PMID 9238849
- CTSV (cathepsin V): PMID 23542171
- CUX1 (cut like homeobox 1): PMID 18347061
- DDIT3 (DNA damage inducible transcript 3): PMID 20971808
- DOK1 (docking protein 1): PMID 23028047
- E2F1 (E2F transcription factor 1): PMID 7958836
- ECT2 (epithelial cell transforming 2): PMID 21886810
- FLT1 (fms related receptor tyrosine kinase 1): PMID 20516113
- FMN2 (formin 2): PMID 23839046
- FSHR (follicle stimulating hormone receptor): PMID 11883315
- GINS3 (GINS complex subunit 3): PMID 17127213
- IL1B (interleukin 1 beta): PMID 17707233
- IL23A (interleukin 23 subunit alpha): PMID 17707233
- KDR (kinase insert domain receptor): PMID 20516113
- MAPK8 (mitogen-activated protein kinase 8): PMID 20800677
- MCM5 (minichromosome maintenance complex component 5): PMID 17210690
- MCM8 (minichromosome maintenance 8 homologous recombination repair factor): PMID 16325355
- MIR202 (microRNA 202): PMID 24337320
- MYB (MYB proto-oncogene, transcription factor): PMID 8137237
- MYH10 (myosin heavy chain 10): PMID 8931991
- NELL2 (neural EGFL like 2): PMID 23829315
- PEG10 (paternally expressed 10): PMID 18625225
- PIN1 (peptidylprolyl cis/trans isomerase, NIMA-interacting 1): PMID 20376080
- PTPRO (protein tyrosine phosphatase receptor type O): PMID 18644370
- RACGAP1 (Rac GTPase activating protein 1): PMID 21886810
- RAD51 (RAD51 recombinase): PMID 23285190
- RNF2 (ring finger protein 2): PMID 17873902
- RPA2 (replication protein A2): PMID 11313881
- RRP1B (ribosomal RNA processing 1B): PMID 20040599
- TNF (tumor necrosis factor): PMID 17707233
- ZNF350 (zinc finger protein 350): PMID 22768064
